mlaD, OM lipid asymmetry maintenance protein; membrane-anchored ABC family periplasmic binding protein (Escherichia coli K-12)

Lipid-related gene in the LIPID MAPS Proteome Database (LMP007597). Gene ID 947712. UniProt P64604.

Synonyms: ECK3182; JW3160; vpsC; yrbD
Summary: The first 28 aa are predicted to be a Type I signal peptide. [More information is available at EcoGene: EG12799].
Disruption Phenotype: Mutation confers sensitivity to SDS-EDTA and leads to accumulation of phospholipid in the outer leaflet of the outer membrane. {ECO:0000269 PubMed:19383799}.
Function: Part of the ABC transporter complex MlaFEDB that actively prevents phospholipid accumulation at the cell surface. Probably maintains lipid asymmetry in the outer membrane by retrograde trafficking of phospholipids from the outer membrane to the inner membrane. {ECO:0000269 PubMed:19383799}.
Similarity: Belongs to the MlaD family. {ECO:0000305}.
Subcellular Location: Cell inner membrane {ECO:0000305}; Single- pass type II membrane protein {ECO:0000305}; Periplasmic side {ECO:0000305}.
Subunit: The complex is composed of two ATP-binding proteins (MlaF), two transmembrane proteins (MlaE), two cytoplasmic solute- binding proteins (MlaB) and a periplamic solute-binding protein (MlaD). {ECO:0000305 PubMed:19383799}.
KEGG pathways: ABC transporters; Phospholipid transport system
GO function: phospholipid binding (IMP); phospholipid transporter activity (IMP)
GO process: phospholipid transport (IMP)
GO component: integral component of membrane (IEA); plasma membrane (IEA)
Domains: Mce-related